# acetyl-CoA C-acyltransferase

Organism: Escherichia coli K-12

## Subunits
3-ketoacyl-CoA thiolase_ (fadI, UniProt P76503), EC 2.3.1.16. Involved in transferase activity. Catalyzes the final step of fatty acid oxidation in which acetyl-CoA is released and the CoA ester of a fatty acid two carbons shorter is formed. Strongly involved in the anaerobic degradation of long and medium-chain fatty acids in the presence of nitrate and weakly involved in the aerobic degradation of long- chain fatty acids.
3-ketoacyl-CoA thiolase (fadA, UniProt P21151), EC 2.3.1.16. Catalyzes the final step of fatty acid oxidation in which acetyl-CoA is released and the CoA ester of a fatty acid two carbons shorter is formed. Involved in the aerobic and anaerobic degradation of long-chain fatty acids.

## Reactions catalysed
3-Oxohexanoyl-CoA + Coenzyme A => Acetyl-CoA + Butyryl-CoA